Pathway figure: ERVs are beneficial to chickens
Paper: A double-edged sword: The multiple roles of endogenous retroviruses in chickens. Qi Liu, et al. Poult Sci. 2025 Dec;104(12). PMC12523071, F1
Automatic matches of the figure's words to Homo sapiens gene names (unchecked): SF, PRLR, SPEF2, TLR3

Caption: ERVs are beneficial to chickens. (A) The expression of the ERV env gene interferes with the expression of normal cell surface receptors through glycoproteins, thereby enabling cells to resist the re-entry of exogenous retroviruses. (B) ERVs (ERVK18P, ERVK25P) mediate the up-regulation of the expression of immune or inflammation-related genes (DDX41, IFIH1, IFR7, IFNG, STAT3) in the livers of chickens during fasting. (C) The insertion of ev21 on the K allele of slow-feathering chickens induces the expression of ISGs(PKP,ISG12,CH25H)in DF-1 cells infected with ALV-J. (D) lnc-ALVE1-AS1 transcribed from ALVE1 mediates the production of Interferon-beta (IFN-β) and interferon-stimulated genes (ISGs) by activating the TLR3 signaling pathway. lnc - LTR5B derived from LTR5B of the ERV - L family inhibits the invasion of ALV-J by competitively binding to Binding immunoglobulin protein (BiP)
